nonachlor
Alligator mississippiensis, Comparative Toxicogenomics Database, MeSH C001870

Interactions in context:
- nonachlor inhibits the reaction [Estradiol binds to ESR1 protein] (PMID 9118873)
